Organism: Homo sapiens

Receptors in cell-cell communication lists:
- ATP12A (Potassium-transporting ATPase alpha chain 2): listed by MetaLinksDB; metabolite inhibition; score 948
- ATP1A1 (Sodium/potassium-transporting ATPase subunit alpha-1): listed by MetaLinksDB; metabolite inhibition; score 982
- ATP4A (Potassium-transporting ATPase alpha chain 1): listed by MetaLinksDB; metabolite inhibition; score 937
- KCNH2 (Voltage-gated inwardly rectifying potassium channel KCNH2): listed by MetaLinksDB; metabolite inhibition; score 725
- SLC8A1 (Sodium/calcium exchanger 1): listed by MetaLinksDB; metabolite activation; score 950

Ligand: Ouabain